Feist2007_EcMetabol_flux2 (BioModels MODEL3023641273): Tyrosine  Tryptophan  and Phenylalanine Metabolism
Organism: Escherichia coli
22 reactions and 24 genes.

1. 3 deoxy D arabino heptulosonate 7 phosphate synthetase (DDPA), EC 4.1.2.15
   D Erythrose 4 phosphate + H2O + Phosphoenolpyruvate => 2 Dehydro 3 deoxy D arabino heptonate 7 phosphate + Phosphate  (cytosol)
   Genes: aroF or aroG or aroH

2. 3 dehydroquinate synthase (DHQS), EC 4.2.3.4
   2 Dehydro 3 deoxy D arabino heptonate 7 phosphate => 3 Dehydroquinate + Phosphate  (cytosol)
   Genes: aroB

3. 3 dehydroquinate dehydratase irreversible (DHQTi), EC 4.2.1.10
   3 Dehydroquinate => 3 Dehydroshikimate + H2O  (cytosol)
   Genes: aroD

4. shikimate dehydrogenase (SHK3Dr), EC 1.1.1.25
   3 Dehydroshikimate + H + Nicotinamide adenine dinucleotide phosphate reduced <=> NADP+ + Shikimate  (cytosol)
   Genes: ydiB or aroE

5. shikimate kinase (SHKK), EC 2.7.1.71
   ATP + Shikimate => ADP + H + Shikimate 5 phosphate  (cytosol)
   Genes: aroK or aroL

6. 3 phosphoshikimate 1 carboxyvinyltransferase (PSCVT), EC 2.5.1.19
   Phosphoenolpyruvate + Shikimate 5 phosphate <=> 5 O 1 Carboxyvinyl 3 phosphoshikimate + Phosphate  (cytosol)
   Genes: aroA

7. chorismate synthase (CHORS), EC 4.2.3.5
   5 O 1 Carboxyvinyl 3 phosphoshikimate => chorismate + Phosphate  (cytosol)
   Genes: aroC

8. anthranilate synthase (ANS), EC 4.1.3.27
   chorismate + L Glutamine => Anthranilate + L Glutamate + H + Pyruvate  (cytosol)
   Genes: trpD and trpE

9. acetyl CoAanthranilate acetyltransferase (ACANTHAT), EC 2.3.1.118
   Acetyl CoA + Anthranilate => N Acetylanthranilate + CoA  (cytosol)
   Genes: nhoA

10. anthranilate phosphoribosyltransferase (ANPRT), EC 2.4.2.18
   Anthranilate + 5 Phospho alpha D ribose 1 diphosphate => Diphosphate + N 5 Phospho D ribosyl anthranilate  (cytosol)
   Genes: trpD

11. phosphoribosylanthranilate isomerase irreversible (PRAIi), EC 5.3.1.24
   N 5 Phospho D ribosyl anthranilate => 1 2 Carboxyphenylamino 1 deoxy D ribulose 5 phosphate  (cytosol)
   Genes: trpC

12. indole 3 glycerol phosphate synthase (IGPS), EC 4.1.1.48
   1 2 Carboxyphenylamino 1 deoxy D ribulose 5 phosphate + H => C 3 Indolyl glycerol 3 phosphate + CO2 + H2O  (cytosol)
   Genes: trpC

13. tryptophan synthase indoleglycerol phosphate (TRPS1), EC 4.2.1.20
   C 3 Indolyl glycerol 3 phosphate + L Serine => Glyceraldehyde 3 phosphate + H2O + L Tryptophan  (cytosol)
   Genes: trpA and trpB

14. Tryptophanase L tryptophan (TRPAS2), EC 4.1.99.1
   H2O + L Tryptophan <=> Indole + Ammonium + Pyruvate  (cytosol)
   Genes: tnaA Closed in the default model.

15. tryptophan synthase indole (TRPS2), EC 4.2.1.20
   Indole + L Serine => H2O + L Tryptophan  (cytosol)
   Genes: trpA and trpB

16. tryptophan synthase indoleglycerol phosphate (TRPS3), EC 4.2.1.20
   C 3 Indolyl glycerol 3 phosphate => Glyceraldehyde 3 phosphate + Indole  (cytosol)
   Genes: trpA and trpB

17. phenylalanine transaminase (PHETA1), EC 2.6.1.58
   2 Oxoglutarate + L Phenylalanine <=> L Glutamate + Phenylpyruvate  (cytosol)
   Genes: ilvE or aspC or tyrB

18. tyrosine transaminase (TYRTA), EC 2.6.1.5
   2 Oxoglutarate + L Tyrosine <=> 3 4 Hydroxyphenyl pyruvate + L Glutamate  (cytosol)
   Genes: tyrB or aspC

19. chorismate mutase (CHORM), EC 5.4.99.5
   chorismate => Prephenate  (cytosol)
   Genes: pheA or tyrA

20. prephenate dehydrogenase (PPND), EC 1.3.1.12
   NAD+ + Prephenate => 3 4 Hydroxyphenyl pyruvate + CO2 + Nicotinamide adenine dinucleotide reduced  (cytosol)
   Genes: tyrA

21. prephenate dehydratase (PPNDH), EC 4.2.1.51
   H + Prephenate => CO2 + H2O + Phenylpyruvate  (cytosol)
   Genes: pheA

22. phospho L tyrosine phosphatase periplasmic (TYRPpp)
   H2O + Phosphotyrosine => Phosphate + L Tyrosine  (periplasm)
   Genes: aphA

Genes: nhoA, trpD, trpE, pheA, tyrA, aroC, aroF, aroG, aroH, aroB, aroD, trpC, ilvE, aspC, tyrB, aroA, ydiB, aroE, aroK, aroL, tnaA, trpA, trpB, aphA